MNXR142860: Spermidine dialdehyde exchange

Reaction: Spermidine dialdehyde (MNXM162776) [side 1] = Spermidine dialdehyde (MNXM162776) [side 2]
Mass and charge balanced. Transport between compartments.
Compounds:
- Spermidine dialdehyde (MNXM162776; biggM:CE1943), C7H14NO2, charge 1, SMILES O=CCCC[NH2+]CCC=O

The same reaction in each source database:
- BiGG EX_CE1943_e (Spermidine dialdehyde exchange): Spermidine dialdehyde [model boundary] = Spermidine dialdehyde [extracellular]
